CHN1 (chimerin (chimaerin) 1)
Signalling relations curated in SPIKE. Organism: Homo sapiens.

Member of: RhoGAPs (family)
Interacts with: GTF3C1 (IP) [PMID 16169070]; CDK5R2 (Y2H) [PMID 15013773]; CDK5R1 [PMID 15013773]; RPS3A (IP) [PMID 16169070]; ERBB2 [PMID 16273093]